MNXR160926: Phospholipase A2 (16:0/18:2(9Z,12Z)) (phosphatidylcholine)

Reaction: 1-16:0-2-lysophosphatidylcholine (MNXM1091649) + (9Z,12Z)-octadecadienoate (MNXM1108069) = Phosphatidylcholine(16:0/18:2(9Z,12Z)) (MNXM1093722) + H2O (WATER)
Not balanced or not checked.
Compounds:
- 1-16:0-2-lysophosphatidylcholine (MNXM1091649; biggM:1agpc160)
- (9Z,12Z)-octadecadienoate (MNXM1108069; chebi:30245), C18H31O2, charge -1, SMILES CCCCC/C=C\C/C=C\CCCCCCCC(=O)[O-]
- Phosphatidylcholine(16:0/18:2(9Z,12Z)) (MNXM1093722; biggM:pc160182n6)
- H2O (WATER; mnx:WATER), H2O, charge 0, SMILES [H]O[H]

The same reaction in each source database:
- BiGG PLA2PC_PALM_LNA_c (Phospholipase A2 (16:0/18:2(9Z,12Z)) (phosphatidylcholine)): H+ + Linoleic acid (all cis C18:2) n-6 + 1-16:0-2-lysophosphatidylcholine = H2O H2O + Phosphatidylcholine(16:0/18:2(9Z,12Z))
